MNXR188084: L ectoine transport via diffusion extracellular to periplasm

Reaction: L-ectoine [side 1] = L-ectoine [side 2]
Mass and charge balanced. Transport between compartments.
Compounds:
- L-ectoine (MNXM1101175; chebi:58515), C6H10N2O2, charge 0, SMILES CC1=[NH+][C@H](C(=O)[O-])CCN1

The same reaction in each source database:
- BiGG ECTOtex (L ectoine transport via diffusion extracellular to periplasm): L Ectoine [periplasm] = L Ectoine [extracellular]
- BiGG EX_ecto__L_e (L Ectoine exchange): L Ectoine [model boundary] = L Ectoine [extracellular]
- Rhea 32791: L-ectoine(in) = L-ectoine(out)
